HSP90AB4P (heat shock protein 90kDa alpha (cytosolic), class B member 4, pseudogene)
Signalling relations curated in SPIKE. Organism: Homo sapiens.

Member of: HSP90 (family)